Left side:
- 2-hydroxyglutarate [2-hydroxyglutarate(2−)]: CHEBI:11596; formula C5H6O5, charge -2; SMILES O=C([O-])CCC(O)C(=O)[O-]
- FAD [FAD(3−)]: CHEBI:57692; formula C27H30N9O15P2, charge -3; SMILES Cc1cc2nc3c(=O)[n-]c(=O)nc-3n(C[C@H](O)[C@H](O)[C@H](O)COP(=O)([O-])OP(=O)([O-])OC[C@H]3O[C@@H](n4cnc5c(N)ncnc54)[C@H](O)[C@@H]3O)c2cc1C
- H(+) [hydron]: CHEBI:15378; formula H, charge 1; SMILES [H+]
Right side:
- FADH2 [FADH2(2−)]: CHEBI:58307; formula C27H33N9O15P2, charge -2; SMILES Cc1cc2c(cc1C)N(C[C@H](O)[C@H](O)[C@H](O)COP(=O)([O-])OP(=O)([O-])OC[C@H]1O[C@@H](n3cnc4c(N)ncnc43)[C@H](O)[C@@H]1O)c1[nH]c(=O)[nH]c(=O)c1N2
- 2-oxoglutarate [2-oxoglutarate(2−)]: CHEBI:16810; formula C5H4O5, charge -2; SMILES O=C([O-])CCC(=O)C(=O)[O-]
Reaction SMILES (left to right): O=C([O-])CCC(O)C(=O)[O-].CC1=CC2=C(C=C1C)N(C[C@H](O)[C@H](O)[C@H](O)COP(=O)([O-])OP(=O)([O-])OC[C@H]1O[C@@H](N3C=NC4=C3N=CN=C4N)[C@H](O)[C@@H]1O)C1=NC(=O)[N-]C(=O)C1=N2.[H+]>>CC1=CC2=C(C=C1C)N(C[C@H](O)[C@H](O)[C@H](O)COP(=O)([O-])OP(=O)([O-])OC[C@H]1O[C@@H](N3C=NC4=C3N=CN=C4N)[C@H](O)[C@@H]1O)C1=C(N2)C(=O)NC(=O)N1.O=C([O-])CCC(=O)C(=O)[O-]
Status: approved, chemically balanced.

These participants make up RHEA:25261: 2-hydroxyglutarate + FAD + H(+) = FADH2 + 2-oxoglutarate
Cross-references: MetaCyc RXN-14103; KEGG R03534
Comment: Parent reaction
General form of 2 reaction(s):
- (S)-2-hydroxyglutarate + FAD + H(+) = FADH2 + 2-oxoglutarate (RHEA:30087)
- (R)-2-hydroxyglutarate + FAD + H(+) = FADH2 + 2-oxoglutarate (RHEA:57168)
